Causal activity model. Organism: Danio rerio.

1. activity of tspan18a [mutant phenotype: PMID 32694189]
   is causally upstream of or within regulation of sprouting angiogenesis [mutant phenotype: PMID 32694189]
2. activity of tspan18a [mutant phenotype: PMID 32694189]
   is causally upstream of or within artery development [mutant phenotype: PMID 32694189]
3. activity of tspan18a [mutant phenotype: PMID 32694189]
   is causally upstream of or within venous blood vessel development [mutant phenotype: PMID 32694189]
Other statements:
- molecular_function
- regulation of sprouting angiogenesis
- tspan18a

Gene products: tspan18a

Model: Regulation of sprouting angiogenesis enabled by tspan18a Drer